EC 4.2.1.101: trans-feruloyl-CoA hydratase (BRENDA)
Reaction: 4-hydroxy-3-methoxyphenyl-beta-hydroxypropanoyl-CoA = Feruloyl-CoA + H2O
Class: Lyases > Carbon-oxygen lyases > Hydro-lyases
Synonyms: 4-hydroxycinnamoyl-CoA hydratase/lyase, 4-hydroxycinnamoyl-coenzyme A hydratase-lyase, enoyl-CoA hydratase/aldolase, FCHL, feruloyl-CoA hydratase-lyase, feruloyl-CoA hydratase/lyase, HCHL, hydroxycinnamoyl-CoA hydratase/lyase
KEGG pathways: Biosynthesis of secondary metabolites
MetaCyc pathways: capsaicin biosynthesis; ferulate degradation